EC 2.7.11.11: cAMP-dependent protein kinase (BRENDA) (part 4 of 9)
Crystal structure in Mus musculus: ternary and binary complexes with no metals, Na+ or K+, ATP (orATP-gammaS), and SP20 protein, sitting drop vapor diffusion method, using 100 mM MES-NH4OH, pH 6.5, 5 mM dithiothreitol, 15-20% (w/v) PEG 4000 [Gerlits 2014]
Cloning in Mus musculus: characterization of genomic clones coding for the Calpha and Cbeta subunits [Chrivia 1988]; isolation of a full-length cDNA clone encoding the C beta catalytic subunit of cAMP-dependent protein kinase from a brain cDNA library [Shuntoh 1992]; expression of PKA catalytic subunit Calpha as His-tagged protein in Escherichia coli strain BL21(DE3) and of HA-tagged wild-type and mutant PKA Calpha in COS cells [Iyer 2005]; expression of catalytic subunit PKA Calpha in Escherichia coli strain BL21 [Akamine 2003]; expression of wild-type and mutant Y204A in Escherichia coli [Yang 2004]; expression of His-tagged catalytic subunit Calpha in Escherichia coli strain BL21(DE3), expression of catalytic subunit Calpha in Spodoptera frugiperda Sf9 cells via baculovirus infection system [Zhang 2004]; expression of catalytic subunit C mutant E230Q in Escherichia coli [Wu 2005]; functional expression of His-tagged mutant catalytic subunit M120G in Escherichia coli strain BL21(DE3) requiring co-expression with PDK1 for stabilization, overview [Schauble 2007]; recombinant expression of paralemmin 2-AKAP2 fusion protein in ventricular tissue [Scholten 2007]; expressed in C2C12 cells [Du 2008]; expressed in Escherichia coli [Gerlits 2014, Kivi 2014]; expressed in Escherichia coli BL21 cells [Kivi 2013]; the recombinant PKA C-subunit is expressed in Escherichia coli [Wu 2019]
Purification in Mus musculus: recombinant catalytic subunit PKA Calpha from Escherichia coli strain BL21 by P11 cellulose and ion exchange chromatography [Akamine 2003]; recombinant wild-type and mutant Y204A from Escherichia coli by ion exchange chromatography and gel filtration [Yang 2004]; recombinant catalytic subunit Calpha from Escherichia coli by nickel affinity chromatography, recombinant catalytic subunit Calpha from Sf9 insect cells 62fold by adsorption chromatography and gel filtration [Zhang 2004]; recombinant catalytic subunit C mutant E230Q from Escherichia coli [Wu 2005]; recombinant His-tagged mutant catalytic subunit M120G from Escherichia coli strain BL21(DE3) by nickel affinity chromatography [Schauble 2007]; HisTrap column chromatography, and gel filtration [Gerlits 2014]; ion-exchange chromatography [Kivi 2014]; the recombinant PKA C-subunit is purified via His-tag affinity purification [Wu 2019]
Application in Mus musculus: medicine (activation of protein kinase A by elevation of the intracellular cAMP level inhibits skeletal myogenesis) [Du 2008]; medicine (cAMP-dependent protein kinase acts synergistically with exchange protein directly activated by cAMP to promote adipogenesis) [Petersen 2008]
Names used in Mus musculus: cAMP-dependent protein kinase, alpha-catalytic subunit [Boeckmann 2003]; cAMP-dependent protein kinase, beta-catalytic subunit [Chrivia 1988, Howard 1991, Shuntoh 1992, Uhler 1986]; cAMP-dependent protein kinase type I [Constantinescu 2004]; type I PKA [Constantinescu 2004]; PKA [Iyer 2005, Yang 2004, Sedej 2005, Zhang 2004, Wu 2005, Kim 2005, Ung 2006, Schauble 2007, Scholten 2007, Ren 2006, Jin 2007, Yang 2008, Mukai 2008, Du 2008, Petersen 2008, Kaneto 2008, Matsumoto 2010, Guo 2012, Bastidas 2012, Nedvetsky 2016, Bockus 2015, Soberg 2017]; PKA Calpha [Akamine 2003, Wu 2019]; protein kinase A [Sedej 2005, Yang 2008, Mukai 2008, Du 2008, Petersen 2008, Guo 2012, Bastidas 2012, Soberg 2017]; pFC-PKA (catalytic subunit of PKA) [Du 2008]; cAMP-dependent protein kinase [Kaneto 2008, Matsumoto 2010, Coover 2016, Soberg 2017]; protein kinase A Calpha (subunit) [Funderud 2009]; protein kinase A Cbeta (subunit) [Funderud 2009]; cAMP/protein kinase A [Guo 2012]; PKAc (catalytic subunit of cAMP-dependent protein kinase) [Gerlits 2014]; cAMP-dependent protein kinase A [Nedvetsky 2016, Srivastava 2014]; PKACalpha (catalytic subunit) [Coover 2016]; PKAc (catalytic subunit) [Kivi 2013, Kivi 2014]; PKA-C (catalytic subunit) [Srivastava 2014]; 3',5'-cyclic adenosine monophosphate-dependent protein kinase [Soberg 2017]

Protein in Rattus norvegicus: Prkaca (P27791) [Wiemann 1991, Diering 2020]; studied in [Barman 2003, Hollinger 2003, Langer 2004, Liu 2004, Zawadzki 2004, Jungmann 2005, Sura 2004, Lecureuil 2005, Howe 2005, Sardanelli 2006, Regimbald-Dumas 2007, Pastor-Soler 2008, Wojtal 2008, Crawford 2008, de Pina 2008, Manni 2008, Hochbaum 2008, Mustafa 2008, Tomimatsu 2008, Aglah 2008, Dai 2008, Paine 2009, Itoh 2010, Cognard 2013, Papa 2010]; studied in [Tu 2012, Yip 2014, Nakamura 2016]; male sprague-dawley rats [West 2003]; male Wistar rats [Zentella de Pina 2007]; male Harlan Sprague-Dawley rats [Hall 2007]
Reaction and mechanism in Rattus norvegicus: ATP + a [protein]-(L-serine/L-threonine) = ADP + a [protein]-(L-serine/L-threonine) phosphate (the substrate binds to the regulatory subunit which is released from the catalytic subunit for enzyme activity, mechanism and structure-function relationship) [Hollinger 2003]
Natural substrates and products in Rattus norvegicus: cAMP-dependent activation of BKCa channels in pulmonary arterial smooth muscle is not catalyzed by PKA but by cGMP-dependent protein kinase PKG, thus PKA is not involved in cAMP-induced signaling in pulmonary vasodilation [Barman 2003]; ATP + RGS protein -> ADP + RGS protein phosphate (recombinant HA-tagged substrate expressed in B35 cells, phosphorylation of RGS14 by PKA potentiates its activity toward Galphai-GDP) [Hollinger 2003]; ATP + [tau-protein] -> ADP + O-phospho-[tau-protein] (abnormal hyperphosphorylation of tau by PKA is associated with Alzheimer's disease and other tauopathies leading to neuronal degeneration) [Liu 2004]; tau becomes a more favorable substrate for GSK-3 when it is prephosphorylated by PKA in rat brain, inhibition of tau hyperphosphorylation inhibits an associated loss in spatial memory [Liu 2004]; ATP + lactate dehydrogenase subunit A mRNA -> ADP + 3'-UTR phosphorylated lactate dehydrogenase subunit A mRNA (the enzyme stabilizes lactate dehydrogenase LDH-A mRNA and increases intracellular LDH-A mRNA levels by phosphorylation of a cAMP-stabilizing region CSR on the 3'-untranslated region of the LDH-A mRNA, regulation, mechanism) [Jungmann 2005]; PKA regulatory and catalytic subunits are bound in the CSR complex including the protein kinase A anchoring protein AKAP 95 and several CSR-binding proteins, the complex acts in stabilizing the LDH-A mRNA, overview [Jungmann 2005]; the enzyme is not required for adenosine-induced dilation of intracerebral arterioles and regulation of cerebral blood flow [West 2003]; ATP + ribosomal S6 protein -> ADP + phosphorylated ribosomal S6 protein [Lecureuil 2005]; induced by the pituitary follicle-stimulating hormone FSH PKA also catalyzes the dephosphorylation of residues T421 and S424 of the autoinhibitory domain of p70S6K, resulting in activation of p70S6K important for differentiation of Sertoli cells in male reproduction, regulation overview [Lecureuil 2005]; the enzyme plays a paradoxical role in cell motility facilitating and inhibiting actin cytoskeletal dynamics and cell migration, overview, the enzyme is regulated in a subcellular space during cell migration, regulatory subunits RII are enriched in protrusive cellular structures and pseudopodia formed during chemotaxis, anchoring of PKA inhibits pseudopod formation and cell migration, regulation of the process overview [Howe 2005]; ATP + A-kinase anchor protein -> ADP + phosphorylated A-kinase anchor protein (phosphorylation at Ser1928) [Hall 2007]
Natural substrates and products in Rattus norvegicus: ATP + Cav1.2 -> ADP + phosphorylated Cav1.2 (in anchoring to the L-type calcium channel Cav1.2 via A-kinase anchor protein 150 in neurons plays a critical role involving phosphorylation by the enzyme, PKA increases the activity of the L-type Ca2+ channel Cav1.2 in response to beta-adrenergic stimulation in heart and brain) [Hall 2007]; enzyme regulation, overview [Hall 2007]; ATP + IP3R-2 -> ADP + phosphorylated IP3R-2 (phosphoregulation of the inositol 1,4,5-trisphosphate receptor subtype 2, PKA enhances inositol 1,4,5-trisphosphate-induced Ca2+ release in AR4-2J cells, regulation, overview) [Regimbald-Dumas 2007]; cAMP elevation in the Schwann cell is sufficient to induce E-cadherin expression accompanied by suppression of N-cadherin expression [Crawford 2008]; exchange protein activated by cAMP acts synergistically with PKA in cAMP-mediated mitogenesis [Hochbaum 2008]; cAMP-dependent neurite outgrowth is mediated by PKA [Aglah 2008]; ATP + beta-catenin -> ADP + phosphorylated beta-cateniin [Cognard 2013]; ATP + CREB protein -> ADP + CREB phosphoprotein (in brain synapses) [Papa 2010]; ATP + NDUFS4 subunit of complex I -> ADP + phosphorylated NDUFS4 subunit of complex I (complex I is the NADH-ubiquinone oxidoreductase, E.C 1.6.5.3) [Papa 2010]; ATP + [cystic fibrosis transmembrane conductance regulator protein] -> ADP + [cystic fibrosis transmembrane conductance regulator phosphoprotein] [Tu 2012]; ATP + cAMP-response element-binding protein -> ADP + phosphorylated cAMP-response element-binding protein (phosphorylation at Ser133) [Yip 2014]; ATP + stathmin -> ADP + phosphorylated stathmin (phosphorylation at Ser63) [Yip 2014]
Substrates and products in Rattus norvegicus: ATP + RGS protein -> ADP + RGS protein phosphate (i.e. regulator of G protein signaling protein, recombinant His-tagged substrate R14-RSG residues 1-205 and 299-544, phosphorylation of wild-type R14-RSG at Ser258 and Thr494) [Hollinger 2003]; ATP + Kemptide -> ADP + phosphorylated Kemptide [Liu 2004]; ATP + [tau-protein] -> ADP + O-phospho-[tau-protein] (phosphorylation by PKA at Ser214, PKA catalyzes the reaction of EC 2.7.11.26 in brain) [Liu 2004]; ATP + lactate dehydrogenase subunit A mRNA -> ADP + 3'-UTR phosphorylated lactate dehydrogenase subunit A mRNA [Jungmann 2005]; ATP + tyrosine hydroxylase -> ADP + phosphorylated tyrosine hydroxylase (4 isoforms of the human enzyme as substrate, phosphorylation at Ser40 of the regulatory subunit of the substrate results in release of bound inhibiting catecholamines, e.g. dopamine and dihydroxyphenylalanine, from the tyrosine hydroxylase) [Sura 2004]; ATP + protein tyrosine phosphatase -> ADP + phosphorylated protein tyrosine phosphatase (i.e. PTP, contains a PEST motif) [Howe 2005]; ATP + VASP -> ADP + phosphorylated VASP (i.e. vasodilator-stimulated phosphoprotein) [Howe 2005]; ATP + A-kinase anchor protein -> ADP + phosphorylated A-kinase anchor protein (i.e. AKAP, phosphorylation at Ser1928, the rat enzyme is active with different AKAP substrate variants from different sources, overview) [Hall 2007]; ATP + Cav1.2 -> ADP + phosphorylated Cav1.2 (an L-type calcium channel Cav1.2) [Hall 2007]; ATP + IP3R-2 -> ADP + phosphorylated IP3R-2 [Regimbald-Dumas 2007]; ATP + low-density lipoprotein-related protein -> ADP + phosphorylated low-density lipoprotein-related protein [Wojtal 2008]; ATP + syntaphilin -> ADP + syntaphilin phosphate [Wojtal 2008]; ATP + tomosyn -> ADP + tomosyn phosphate [Wojtal 2008]; ATP + Kemptide -> ADP + Kemptide phosphate [Crawford 2008, de Pina 2008, Aglah 2008]; ATP + ryanodine receptor -> ADP + phosphorylated ryanodine receptor [Manni 2008]; autophosphorylation of the PKA type II regulatory subunit (RII) can alter its affinity for protein kinase A-anchoring proteins and the catalytic subunit of PKA, RII phosphorylation regulates PKA-dependent substrate phosphorylation and may have significant implications for modulation of cardiac function [Manni 2008]; ATP + cAMP-response element-binding protein -> ADP + phosphorylated cAMP-response element-binding protein [Hochbaum 2008]; ATP + cAMP response element binding protein -> ADP + cAMP response element binding protein [Mustafa 2008]
Substrates and products in Rattus norvegicus: ATP + cAMP response element binding protein -> ADP + phosphorylated cAMP response element binding protein (the transcription factor cAMP response element binding protein is directly activated by PKA) [Paine 2009]; ATP + phosphodiesterase-4 -> ADP + phosphorylated phosphodiesterase-4 [Itoh 2010]; ATP + beta-catenin -> ADP + phosphorylated beta-cateniin (phosphorylation on Ser552 and Ser675) [Cognard 2013]; ATP + CREB protein -> ADP + CREB phosphoprotein [Papa 2010]
Cofactors in Rattus norvegicus: cAMP [Wiemann 1991, Tomimatsu 2008, Paine 2009, Itoh 2010]; ATP [Hollinger 2003, Liu 2004, Zawadzki 2004, Jungmann 2005, West 2003, Sura 2004, Lecureuil 2005, Howe 2005, Zentella de Pina 2007, Hall 2007, Regimbald-Dumas 2007, Pastor-Soler 2008, Wojtal 2008, Crawford 2008, de Pina 2008, Manni 2008, Hochbaum 2008, Mustafa 2008, Tomimatsu 2008, Aglah 2008, Dai 2008, Paine 2009, Itoh 2010, Cognard 2013, Papa 2010]; ATP [Tu 2012]; ATP (optimal at 0.0025 mM, binding involves phosphorylation of Thr197) [Langer 2004]; cAMP (dependent) [Wojtal 2008, Crawford 2008, de Pina 2008, Manni 2008, Hochbaum 2008, Mustafa 2008, Aglah 2008, Dai 2008]
Metals and ions in Rattus norvegicus: Mg2+ [Hollinger 2003, Langer 2004, Liu 2004, Zawadzki 2004, Jungmann 2005, West 2003, Sura 2004, Lecureuil 2005, Zentella de Pina 2007, Hall 2007, Regimbald-Dumas 2007]; Mg2+ (required) [Cognard 2013]
Activators (+) in Rattus norvegicus: cAMP (dependent on) [Barman 2003, Jungmann 2005]; forskolin activates via stimulation of cAMP production [Barman 2003]; cAMP (dependent on, stimulates phosphorylation of RGS protein) [Hollinger 2003]; forskolin stimulates the adenylyl cyclase, which activates the enzyme by increased cAMP level [Hollinger 2003]; cAMP (required for PKA activity) [Liu 2004]; forskolin (activates PKA) [Liu 2004]; cAMP (each monomer of the tetrameric enzyme contains 2 bindig sites A and B for cAMP, binding involves Arg230 of domain A and Arg359 in domain B of regulatory subunit RIIbeta, cAMP binding releases the catalytic subunits) [Zawadzki 2004]; 8-bromo-cAMP [West 2003]; cAMP [West 2003, Sura 2004, Lecureuil 2005, Hall 2007, Regimbald-Dumas 2007, Papa 2010]; forskolin [West 2003, Lecureuil 2005, Hochbaum 2008, Aglah 2008]; no enzyme activation or induction by adenosine [West 2003]; dephosphorylation activity induced by the pituitary follicle-stimulating hormone FSH [Lecureuil 2005]; beta-adrenergic stimulation of Ser1928 phosphorylation, L-type calcium channel Cav1.2 constitutively associates with the beta2-AR and PKA to efficiently respond to beta-adrenergic activation [Hall 2007]; N6-monobutyryl-3'-5'-cAMP (specific protein kinase A activator, direct stimulation of acivity with 1 mM N6-monobutyryl-3'-5'-cAMP is necessary for the alkaline pH-induced accumulation of vacuolar H+-ATPase in clear cell apical microvilli) [Pastor-Soler 2008]; dibutyryl-cAMP [Crawford 2008, de Pina 2008, Aglah 2008]; forskolin (0.005 mM for 48 h) [Crawford 2008]; not stimulated by glial growth factor, sensory and motor neuron derived factor, or platelet-derived growth factor [Crawford 2008]; 3-isobutyryl-1-methylxanthine (stimulates activity at 0.1 mM) [Manni 2008]; 8-bromo-cAMP (stimulates activity at 0.1 mM) [Manni 2008]; forskolin (stimulates activity at 0.025 mM) [Manni 2008]; isoproterenol (stimulates activity at 2.5 nM) [Manni 2008]; N6-benzoyladenosine-3',5'-cyclic monophosphate (PKA-specific cAMP analog) [Hochbaum 2008]; 8-bromo-cAMP (1 mM) [Dai 2008]; forskolin (0.01 mM) [Dai 2008]; Sp-adenosine 3',5'-cyclic monophosphorothioate triethylammonium salt hydrate (activates PKA) [Paine 2009]; dibutyryl-cAMP (PKA activator) [Itoh 2010]; D-glucose (increases phosphorylation of beta-catenin on Ser552 in INS-1E beta-cells) [Cognard 2013]; N6,2'-O-dibutyryl-cAMP (increases phosphorylation of beta-catenin on Ser552 in INS-1E beta-cells) [Cognard 2013]; forskolin (alone increases activity, which is further increased by the addition of forskolin plus dibutyryl-cAMP and phosphodiesterase inhibitor IBMX) [Tu 2012]
Activators (+) in Rattus norvegicus: Lactic acid (increases intracellular cAMP, pCREB and PKA activity) [Tu 2012]; no intracellular activating effect by sodium lactate [Tu 2012]
Inhibitors (-) in Rattus norvegicus: KT5720 (PKA inhibitor) [Barman 2003]; no inhibition by KT5823 [Barman 2003]; H89 (specific inhibition) [Hollinger 2003]; 7-hydroxystaurosporine (specific protein kinase inhibitor) [Langer 2004]; (Rp)-adenosine 3',5'-cyclic monophosphorothionate triethyl ammonium salt (inhibitor of PKA) [Liu 2004]; Rp-8-CPT-cAMPS [West 2003]; complete enzyme inhibition inhibits pseudopod formation and cell migration [Howe 2005]; Acetylsalicylic acid (a non-steroidal anti-inflammatory drug, decreases adrenaline- or dibutyryl cAMP-stimulated glycerol release in isolated adipocytes) [Zentella de Pina 2007]; cyclo-oxygenase-independent inhibitory effect of non-steroidal anti-inflammatory drugs, mechanism, overview [Zentella de Pina 2007]; naproxen (a non-steroidal anti-inflammatory drug, decreases adrenaline- or dibutyryl cAMP-stimulated glycerol release in isolated adipocytes) [Zentella de Pina 2007]; nimesulide (a non-steroidal anti-inflammatory drug, decreases adrenaline- or dibutyryl cAMP-stimulated glycerol release in isolated adipocytes) [Zentella de Pina 2007]; piroxicam (a non-steroidal anti-inflammatory drug, decreases adrenaline- or dibutyryl cAMP-stimulated glycerol release in isolated adipocytes) [Zentella de Pina 2007]; myristoylated protein kinase A inhibitor (0.01 mM, specific inhibitor) [Pastor-Soler 2008]; H-89 [Crawford 2008, de Pina 2008, Hochbaum 2008, Mustafa 2008, Tomimatsu 2008, Dai 2008, Yip 2014]; myristoylated-PKI (cAMP-PKA-specific inhibitory peptide PKI) [Crawford 2008]; H2O2 (H2O2 inhibits activation of PKA, but inhibition can be reverted with dithiothreitol or with thioredoxin reductase plus thioredoxin, H2O2 is ineffective if the PKA holoenzyme is preincubated with cAMP, if added to the catalytic alpha-subunit, which is active independently of cAMP activation, or if the catalytic alpha-subunit is substituted by ist C199A mutant in the reconstituted holoenzyme) [de Pina 2008]; KT-5720 [Mustafa 2008, Dai 2008]; N-[2-(4-bromocinnamylamino) ethyl]-5-isoquinolinesulfonamide dihydrochloride [Tomimatsu 2008]; H-89 (0.02 mM significantly reduces forskolin- and dibutyryl-cAMP-induced PKA activation) [Aglah 2008]; Rp-cAMP (0.5 mM significantly reduces forskolin- and dibutyryl-cAMP-induced PKA activation) [Aglah 2008]; (Rp)-adenosine-3',5'-cyclic monophosphorothioate (inhibits PKA) [Paine 2009]; (Rp)-adenosine-3',5'-cyclic monophosphorothioate (PKA inhibitor) [Itoh 2010]; H89 (a permeant inhibitor of PKA) [Papa 2010]; KT5720 [Tu 2012]
Inhibitors (-) in Rattus norvegicus: KN-93 cAMP-dependent PKA activity of prazosin-stimulated hepatocytes is suppressed [Nakamura 2016]; Trifluoperazine cAMP-dependent PKA activity of prazosin-stimulated hepatocytes is suppressed [Nakamura 2016]; U-73122 cAMP-dependent PKA activity of prazosin-stimulated hepatocytes is suppressed [Nakamura 2016]
Ki in Rattus norvegicus: 0.0039 mM for 7-hydroxystaurosporine (recombinant wild-type catalytic subunit, pH 7.5) [Langer 2004]; 0.0049 mM for 7-hydroxystaurosporine (recombinant mutant S338A catalytic subunit, pH 7.5) [Langer 2004]
KM in Rattus norvegicus: kinetics for cAMP binding to wild-type and mutant regulatory subunits RIIbeta, overview [Zawadzki 2004]

References:
[Boeckmann 2003] Boeckmann, B.; Bairoch, A.; Apweiler, R.; Blatter, M.C.; Estreicher, A.; Gasteiger, E.; Martin M.J.; Michoud, K.; O'Donovan, C.; Phan, I.; Pilbout, S.; Schneider, M. The SWISS-PROT protein knowledgebase and its supplement TrEMBL (2003), Nucleic Acids Res., 31, 365-370.
[Chrivia 1988] Chrivia, J.C.; Uhler, M.D.; McKnight, G.S. Characterization of genomic clones coding for the C alpha and C beta subunits of mouse cAMP-dependent protein kinase (1988), J. Biol. Chem., 263, 5739-5744.
[Howard 1991] Howard, P.; Day, K.H.; Kim, K.E.; Richardson, J.; Thomas, J.; Abraham, I.; Fleischmann, R.D.; Gottesman, M.M.; Maurer, R.A. Decreased catalytic subunit mRNA levels and altered catalytic subunit mRNA structure in a cAMP-resistant Chinese hamster ovary cell line (1991), J. Biol. Chem., 266, 10189-10195.
[Shuntoh 1992] Shuntoh, H.; Sakamoto, N.; Matsuyama, S.; Saitoh, M.; Tanaka, C. Molecular structure of the C beta catalytic subunit of rat cAMP-dependent protein kinase and differential expression of C alpha and C beta isoforms in rat tissues and cultured cells (1992), Biochim. Biophys. Acta, 1131, 175-180.
[Uhler 1986] Uhler, M.D.; Chrivia, J.C.; McKnight, G.S. Evidence for a second isoform of the catalytic subunit of cAMP-dependent protein kinase (1986), J. Biol. Chem., 261, 15360-15363.
[Wiemann 1991] Wiemann, S.; Voss, H.; Kinzel, V.; Pyerin, W. Rat C alpha catalytic subunit of the cAMP-dependent protein kinase: cDNA sequence and evidence that it is the only isoform expressed in myoblasts (1991), Biochim. Biophys. Acta, 1089, 254-256.
[Barman 2003] Barman, S.A.; Zhu, S.; Han, G.; White, R.E. cAMP activates BKCa channels in pulmonary arterial smooth muscle via cGMP-dependent protein kinase (2003), Am. J. Physiol., 284, L1004-1011.
[Hollinger 2003] Hollinger, S.; Ramineni, S.; Hepler, J.R. Phosphorylation of RGS14 by protein kinase A potentiates its activity toward Galphai (2003), Biochemistry, 42, 811-819.
[Langer 2004] Langer, T.; Vogtherr, M.; Elshorst, B.; Betz, M.; Schieborr, U.; Saxena, K.; Schwalbe, H. NMR backbone assignment of a protein kinase catalytic domain by a combination of several approaches: application to the catalytic subunit of cAMP-dependent protein kinase (2004), ChemBioChem, 5, 1508-1516.
[Constantinescu 2004] Constantinescu, A.; Wu, M.; Asher, O.; Diamond, I. cAMP-dependent protein kinase type I regulates ethanol-induced cAMP response element-mediated gene expression via activation of CREB-binding protein and inhibition of MAPK (2004), J. Biol. Chem., 279, 43321-43329.
[Liu 2004] Liu, S.J.; Zhang, J.Y.; Li, H.L.; Fang, Z.Y.; Wang, Q.; Deng, H.M.; Gong, C.X.; Grundke-Iqbal, I.; Iqbal, K.; Wang, J.Z. Tau becomes a more favorable substrate for GSK-3 when it is prephosphorylated by PKA in rat brain (2004), J. Biol. Chem., 279, 50078-50088.
[Zawadzki 2004] Zawadzki, K.M.; Taylor, S.S. cAMP-dependent protein kinase regulatory subunit type IIbeta: active site mutations define an isoform-specific network for allosteric signaling by cAMP (2004), J. Biol. Chem., 279, 7029-7036.
[Jungmann 2005] Jungmann, R.A.; Kiryukhina, O. Cyclic AMP and AKAP-mediated targeting of protein kinase A regulates lactate dehydrogenase subunit A mRNA stability (2005), J. Biol. Chem., 280, 25170-25177.
[Iyer 2005] Iyer, G.H.; Moore, M.J.; Taylor, S.S. Consequences of lysine 72 mutation on the phosphorylation and activation state of cAMP-dependent kinase (2005), J. Biol. Chem., 280, 8800-8807.
[West 2003] West, G.A.; Meno, J.R.; Nguyen, T.S.; Ngai, A.C.; Simard, J.M.; Winn, H.R. cGMP-dependent and not cAMP-dependent kinase is required for adenosine-induced dilation of intracerebral arterioles (2003), J. Cardiovasc. Pharmacol., 41, 444-451.
[Akamine 2003] Akamine, P.; Madhusudan; Wu, J.; Xuong, N.H.; Ten Eyck, L.F.; Taylor, S.S. Dynamic features of cAMP-dependent protein kinase revealed by apoenzyme crystal structure (2003), J. Mol. Biol., 327, 159-171.
[Yang 2004] Yang, J.; Ten Eyck, L.F.; Xuong, N.H.; Taylor, S.S. Crystal structure of a cAMP-dependent protein kinase mutant at 1.26A: new insights into the catalytic mechanism (2004), J. Mol. Biol., 336, 473-487.
[Sura 2004] Sura, G.R.; Daubner, S.C.; Fitzpatrick, P.F. Effects of phosphorylation by protein kinase A on binding of catecholamines to the human tyrosine hydroxylase isoforms (2004), J. Neurochem., 90, 970-978.
[Sedej 2005] Sedej, S.; Rose, T.; Rupnik, M. cAMP increases Ca2+-dependent exocytosis through both PKA and Epac2 in mouse melanotrophs from pituitary tissue slices (2005), J. Physiol., 567, 799-813.
[Lecureuil 2005] Lecureuil, C.; Tesseraud, S.; Kara, E.; Martinat, N.; Sow, A.; Fontaine, I.; Gauthier, C.; Reiter, E.; Guillou, F.; Crepieux, P. Follicle-stimulating hormone activates p70 ribosomal protein S6 kinase by protein kinase A-mediated dephosphorylation of Thr 421/Ser 424 in primary Sertoli cells (2005), Mol. Endocrinol., 19, 1812-1820.
[Howe 2005] Howe, A.K.; Baldor, L.C.; Hogan, B.P. Spatial regulation of the cAMP-dependent protein kinase during chemotactic cell migration (2005), Proc. Natl. Acad. Sci. USA, 102, 14320-14325.
[Zhang 2004] Zhang, W.; Morris, G.Z.; Beebe, S.J. Characterization of the cAMP-dependent protein kinase catalytic subunit Cgamma expressed and purified from sf9 cells (2004), Protein Expr. Purif., 35, 156-169.
[Wu 2005] Wu, J.; Yang, J.; Kannan, N.; Madhusudan; Xuong, N.H.; Ten Eyck, L.F.; Taylor, S.S. Crystal structure of the E230Q mutant of cAMP-dependent protein kinase reveals an unexpected apoenzyme conformation and an extended N-terminal A helix (2005), Protein Sci., 14, 2871-2879.
[Kim 2005] Kim, C.; Xuong, N.H.; Taylor, S.S. Crystal structure of a complex between the catalytic and regulatory (RIalpha) subunits of PKA (2005), Science, 307, 690-696.
[Zentella de Pina 2007] Zentella de Pina, M.; Vazquez-Meza, H.; Agundis, C.; Pereyra, M.A.; Pardo, J.P.; Villalobos-Molina, R.; Pina, E. Inhibition of cAMP-dependent protein kinase A: a novel cyclo-oxygenase-independent effect of non-steroidal anti-inflammatory drugs in adipocytes (2007), Auton. Autacoid. Pharmacol., 27, 85-92.
[Hall 2007] Hall, D.D.; Davare, M.A.; Shi, M.; Allen, M.L.; Weisenhaus, M.; McKnight, G.S.; Hell, J.W. Critical role of cAMP-dependent protein kinase anchoring to the L-type calcium channel Cav1.2 via A-kinase anchor protein 150 in neurons (2007), Biochemistry, 46, 1635-1646.
[Ung 2006] Ung, M.; Lu, B.; McCammon, J.A. E230Q mutation of the catalytic subunit of cAMP-dependent protein kinase affects local structure and the binding of peptide inhibitor (2006), Biopolymers, 81, 428-439.
[Sardanelli 2006] Sardanelli, A.M.; Signorile, A.; Nuzzi, R.; Rasmo, D.D.; Technikova-Dobrova, Z.; Drahota, Z.; Occhiello, A.; Pica, A.; Papa, S. Occurrence of A-kinase anchor protein and associated cAMP-dependent protein kinase in the inner compartment of mammalian mitochondria (2006), FEBS Lett., 580, 5690-5696.
[Schauble 2007] Schauble, S.; King, C.C.; Darshi, M.; Koller, A.; Shah, K.; Taylor, S.S. Identification of ChChd3 as a novel substrate of the cAMP-dependent protein kinase (PKA) using an analog-sensitive catalytic subunit (2007), J. Biol. Chem., 282, 14952-14959.
[Regimbald-Dumas 2007] Regimbald-Dumas, Y.; Arguin, G.; Fregeau, M.O.; Guillemette, G. cAMP-dependent protein kinase enhances inositol 1,4,5-trisphosphate-induced Ca2+ release in AR4-2J cells (2007), J. Cell. Biochem., 101, 609-618.
[Scholten 2007] Scholten, A.; van Veen, T.A.; Vos, M.A.; Heck, A.J. Diversity of cAMP-dependent protein kinase isoforms and their anchoring proteins in mouse ventricular tissue (2007), J. Proteome Res., 6, 1705-1717.
[Ren 2006] Ren, X.; Mody, I. gamma-Hydroxybutyrate induces cyclic AMP-responsive element-binding protein phosphorylation in mouse hippocampus: An involvement of GABAB receptors and cAMP-dependent protein kinase activation (2006), Neuroscience, 141, 269-275.
[Jin 2007] Jin, H.; Wu, T.; Jiang, Y.; Zou, J.; Zhuang, S.; Mao, X.; Yu, Q. Role of phosphorylated Thr-197 in the catalytic subunit of cAMP-dependent protein kinase (2007), Theochem, 805, 9-15.
[Pastor-Soler 2008] Pastor-Soler, N.M.; Hallows, K.R.; Smolak, C.; Gong, F.; Brown, D.; Breton, S. Alkaline pH- and cAMP-induced V-ATPase membrane accumulation is mediated by protein kinase A in epididymal clear cells (2008), Am. J. Physiol. Cell Physiol., 294, C488-C494.
[Yang 2008] Yang, H.; Lee, C.J.; Zhang, L.; Sans, M.D.; Simeone, D.M. Regulation of transforming growth factor beta-induced responses by protein kinase A in pancreatic acinar cells (2008), Am. J. Physiol. Gastrointest. Liver Physiol., 295, G170-G178.
[Wojtal 2008] Wojtal, K.A.; Hoekstra, D.; van Ijzendoorn, S.C. cAMP-dependent protein kinase A and the dynamics of epithelial cell surface domains: moving membranes to keep in shape (2008), Bioessays, 30, 146-155.
[Mukai 2008] Mukai, A.; Hashimoto, N. Localized cyclic AMP-dependent protein kinase activity is required for myogenic cell fusion (2008), Exp. Cell Res., 314, 387-397.
[Crawford 2008] Crawford, A.T.; Desai, D.; Gokina, P.; Basak, S.; Kim, H.A. E-cadherin expression in postnatal Schwann cells is regulated by the cAMP-dependent protein kinase A pathway (2008), Glia, 56, 1637-1647.
[de Pina 2008] de Pina, M.Z.; Vazquez-Meza, H.; Pardo, J.P.; Rendon, J.L.; Villalobos-Molina, R.; Riveros-Rosas, H.; Pina, E. Signaling the signal, cyclic AMP-dependent protein kinase inhibition by insulin-formed H2O2 and reactivation by thioredoxin (2008), J. Biol. Chem., 283, 12373-12386.
[Manni 2008] Manni, S.; Mauban, J.H.; Ward, C.W.; Bond, M. Phosphorylation of the cAMP-dependent protein kinase (PKA) regulatory subunit modulates PKA-AKAP interaction, substrate phosphorylation, and calcium signaling in cardiac cells (2008), J. Biol. Chem., 283, 24145-24154.
[Hochbaum 2008] Hochbaum, D.; Hong, K.; Barila, G.; Ribeiro-Neto, F.; Altschuler, D.L. Epac, in synergy with cAMP-dependent protein kinase (PKA), is required for cAMP-mediated mitogenesis (2008), J. Biol. Chem., 283, 4464-4468.
[Mustafa 2008] Mustafa, S.B.; Castro, R.; Falck, A.J.; Petershack, J.A.; Henson, B.M.; Mendoza, Y.M.; Choudary, A.; Seidner, S.R. Protein kinase A and mitogen-activated protein kinase pathways mediate cAMP induction of alpha-epithelial Na+ channels (alpha-ENaC) (2008), J. Cell. Physiol., 215, 101-110.
[Tomimatsu 2008] Tomimatsu, N.; Arakawa, Y. Survival-promoting activity of pituitary adenylate cyclase-activating polypeptide in the presence of phosphodiesterase inhibitors on rat motoneurons in culture: cAMP-protein kinase A-mediated survival (2008), J. Neurochem., 107, 628-635.
[Du 2008] Du, M.; Perry, R.L.; Nowacki, N.B.; Gordon, J.W.; Salma, J.; Zhao, J.; Aziz, A.; Chan, J.; Siu, K.W.; McDermott, J.C. Protein kinase A represses skeletal myogenesis by targeting myocyte enhancer factor 2D (2008), Mol. Cell. Biol., 28, 2952-2970.
[Petersen 2008] Petersen, R.K.; Madsen, L.; Pedersen, L.M.; Hallenborg, P.; Hagland, H.; Viste, K.; Doskeland, S.O.; Kristiansen, K. Cyclic AMP (cAMP)-mediated stimulation of adipocyte differentiation requires the synergistic action of Epac- and cAMP-dependent protein kinase-dependent processes (2008), Mol. Cell. Biol., 28, 3804-3816.
[Kaneto 2008] Kaneto, M.; Krisfalusi, M.; Eddy, E.M.; OBrien, D.A.; Miki, K. Bicarbonate-induced phosphorylation of p270 protein in mouse sperm by cAMP-dependent protein kinase (2008), Mol. Reprod. Dev., 75, 1045-1053.
[Aglah 2008] Aglah, C.; Gordon, T.; Posse de Chaves, E.I. cAMP promotes neurite outgrowth and extension through protein kinase A but independently of Erk activation in cultured rat motoneurons (2008), Neuropharmacology, 55, 8-17.
[Dai 2008] Dai, R.; Ali, M.K.; Lezcano, N.; Bergson, C. A crucial role for cAMP and protein kinase A in D1 dopamine receptor regulated intracellular calcium transients (2008), Neurosignals, 16, 112-123.
[Funderud 2009] Funderud, A.; Aas-Hanssen, K.; Aksaas, A.K.; Hafte, T.T.; Corthay, A.; Munthe, L.A.; Orstavik, S.; Skalhegg, B.S. Isoform-specific regulation of immune cell reactivity by the catalytic subunit of protein kinase A (PKA) (2009), Cell. Signal., 21, 274-281.
[Matsumoto 2010] Matsumoto, M.; Kondo, S.; Usdin, T.B.; Ueda, H. Parathyroid hormone 2 receptor is a functional marker of nociceptive myelinated fibers responsible for neuropathic pain (2010), J. Neurochem., 112, 521-530.
[Paine 2009] Paine, T.A.; Neve, R.L.; Carlezon, W.A. Attention deficits and hyperactivity following inhibition of cAMP-dependent protein kinase (PKA) within the medial prefrontal cortex of rats (2009), Neuropsychopharmacology, 34, 2143-2155.
[Itoh 2010] Itoh, T.; Abe, K.; Hong, J.; Inoue, O.; Pike, V.W.; Innis, R.B.; Fujita, M. Effects of cAMP-dependent protein kinase activator and inhibitor on in vivo rolipram binding to phosphodiesterase 4 in conscious rats (2010), Synapse, 64, 172-176.
[Cognard 2013] Cognard, E.; Dargaville, C.G.; Hay, D.L.; Shepherd, P.R. Identification of a pathway by which glucose regulates beta-catenin signalling via the cAMP/protein kinase A pathway in beta-cell models (2013), Biochem. J., 449, 803-811.
[Guo 2012] Guo, Y.; Wilderman, A.; Zhang, L.; Taylor, S.S.; Insel, P.A. Quantitative proteomics analysis of the cAMP/protein kinase A signaling pathway (2012), Biochemistry, 51, 9323-9332.
[Papa 2010] Papa, S.; Scacco, S.; De Rasmo, D.; Signorile, A.; Papa, F.; Panelli, D.; Nicastro, A.; Scaringi, R.; Santeramo, A.; Roca, E.; Trentadue, R.; Larizza, M. cAMP-dependent protein kinase regulates post-translational processing and expression of complex I subunits in mammalian cells (2010), Biochim. Biophys. Acta, 1797, 649-658.
[Bastidas 2012] Bastidas, A.C.; Deal, M.S.; Steichen, J.M.; Keshwani, M.M.; Guo, Y.; Taylor, S.S. Role of N-terminal myristylation in the structure and regulation of cAMP-dependent protein kinase (2012), J. Mol. Biol., 422, 215-229.
[Tu 2012] Tu, J.; Lu, L.; Cai, W.; Ballard, H.J. cAMP/protein kinase A activates cystic fibrosis transmembrane conductance regulator for ATP release from rat skeletal muscle during low pH or contractions (2012), PLoS ONE, 7, e50157.
[Gerlits 2014] Gerlits, O.; Das, A.; Keshwani, M.M.; Taylor, S.; Waltman, M.J.; Langan, P.; Heller, W.T.; Kovalevsky, A. Metal-free cAMP-dependent protein kinase can catalyze phosphoryl transfer (2014), Biochemistry, 53, 3179-3186.
[Nedvetsky 2016] Nedvetsky, P.I.; Zhao, X.; Mathivet, T.; Aspalter, I.M.; Stanchi, F.; Metzger, R.J.; Mostov, K.E.; Gerhardt, H. cAMP-dependent protein kinase A (PKA) regulates angiogenesis by modulating tip cell behavior in a Notch-independent manner (2016), Development, 143, 3582-3590.
[Yip 2014] Yip, Y.Y.; Yeap, Y.Y.; Bogoyevitch, M.A.; Ng, D.C. cAMP-dependent protein kinase and c-Jun N-terminal kinase mediate Stathmin phosphorylation for the maintenance of interphase microtubules during osmotic stress (2014), J. Biol. Chem., 289, 2157-2169.
[Bockus 2015] Bockus, L.B.; Humphries, K.M. cAMP-dependent protein kinase (PKA) signaling is impaired in the diabetic heart (2015), J. Biol. Chem., 290, 29250-29258.
[Coover 2016] Coover, R.A.; Luzi, N.M.; Korwar, S.; Casile, M.E.; Lyons, C.E.; Peterson, D.L.; Ellis, K.C. Design, synthesis, and in vitro evaluation of a fluorescently labeled irreversible inhibitor of the catalytic subunit of cAMP-dependent protein kinase (PKACalpha) (2016), Org. Biomol. Chem., 14, 4576-4581.
[Kivi 2013] Kivi, R.; Loog, M.; Jemth, P.; Jaerv, J. Kinetics of acrylodan-labelled cAMP-dependent protein kinase catalytic subunit denaturation (2013), Protein J., 32, 519-525.
[Kivi 2014] Kivi, R.; Jemth, P.; Jaerv, J. Thermodynamic aspects of cAMP dependent protein kinase catalytic subunit allostery (2014), Protein J., 33, 386-393.
[Srivastava 2014] Srivastava, A.K.; McDonald, L.R.; Cembran, A.; Kim, J.; Masterson, L.R.; McClendon, C.L.; Taylor, S.S.; Veglia, G. Synchronous opening and closing motions are essential for cAMP-dependent protein kinase A signaling (2014), Structure, 22, 1735-1743.
[Wu 2019] Wu, Z.; Jin, Y.; Chen, B.; Gugger, M.K.; Wilkinson-Johnson, C.L.; Tiambeng, T.N.; Jin, S.; Ge, Y. Comprehensive characterization of the recombinant catalytic subunit of cAMP-dependent protein kinase by top-down mass spectrometry (2019), J. Am. Soc. Mass Spectrom., 30, 2561-2570 .
[Diering 2020] Diering, S.; Stathopoulou, K.; Goetz, M.; Rathjens, L.; Harder, S.; Piasecki, A.; Raabe, J.; Schulz, S.; Brandt, M.; Pflaumenbaum, J.; Fuchs, U.; Donzelli, S.; Sadayappan, S.; Nikolaev, V.O.; Flenner, F.; Ehler, E.; Cuello, F. Receptor-independent modulation of cAMP-dependent protein kinase and protein phosphatase signaling in cardiac myocytes by oxidizing agents (2020), J. Biol. Chem., 295, 15342-15365 .
[Nakamura 2016] Nakamura, T.; Kamishikiryo, J.; Morita, T. Prazosin-stimulated release of hepatic triacylglyceride lipase from primary cultured rat hepatocytes is involved in the regulation of cAMP-dependent protein kinase through activation of the Ca(2+)/calmodulin-dependent protein kinase-II (2016), Pharmacol. Rep., 68, 649-653 .
[Soberg 2017] Soberg, K.; Moen, L.V.; Skalhegg, B.S.; Laerdahl, J.K. Evolution of the cAMP-dependent protein kinase (PKA) catalytic subunit isoforms (2017), PLoS ONE, 12, e0181091 .